Glycerophospholipid Metabolism in Mus musculus
Subsystem of iMM1415, a genome-scale metabolic model of Mus musculus. It holds 47 reactions and 47 genes.

reaction | equation | compartment | EC | gene rule | PMID
Acetylcholinesterase | Acetylcholine + H2O -> Acetate + Choline C5H14NO + H+ | extracellular space | 3.1.1.7, 3.1.1.8 | Ache or Ache | -
Alkyl glycerol phosphate reductase | 1-alkyldihydroxyacetone phosphate + H+ + NADPH -> 1-alkylglycerol 3-phosphate (homo sapiens) + NADP+ | cytosol | - | - | -
Alkyl glycerol phosphate acyltransferase | R total 2 position + 1-alkylglycerol 3-phosphate (homo sapiens) + H+ -> 1-alkyl 2-acylglycerol 3-phosphate + H2O | cytosol | - | - | -
Alkyl glycerol phosphate hydrolase | 1-alkyl 2-acylglycerol 3-phosphate + H2O -> 1-alkyl 2-acylglycerol + Phosphate | cytosol | - | - | -
Alkyl acylglycerol phosphocholine transferase | 1-alkyl 2-acylglycerol + CDPcholine C14H25N4O11P2 -> 1-alkyl 2-acylglycerol 3-phosphocholine + CMP C9H12N3O8P + H2O + H+ | cytosol | - | - | -
Phospholipase A2 | 1-alkyl 2-acylglycerol 3-phosphocholine + H2O -> R total 2 position + 1-alkyl 2-lysoglycerol 3-phosphocholine + H+ | cytosol | - | - | -
Alkyl glycerol phosphocholine acetyl transferase | Acetyl-CoA + 1-alkyl 2-lysoglycerol 3-phosphocholine -> CoA + 1-alkyl 2-acteylglycerol 3-phosphocholine (homo sapiens) | cytosol | - | - | -
Platelet-activating factor acetylhydrolase | H2O + 1-alkyl 2-acteylglycerol 3-phosphocholine (homo sapiens) -> Acetate + 1-alkyl 2-lysoglycerol 3-phosphocholine + H+ | cytosol | - | Pafah2 or (Pafah1b2 and Pafah1b3) or (Pafah1b2 and Pafah1b3 and Pafah1b1) | -
Phosphatidylinositol synthase (Homo sapiens) | CDP diacylglycerol (homo sapiens) + Myo-Inositol <-> CMP C9H12N3O8P + H+ + Phosphatidylinositol (homo sapiens) | cytosol | - | Cdipt or Cdipt | -
Phosphatidylinositol 4-kinase | ATP C10H12N5O13P3 + Phosphatidylinositol (homo sapiens) -> ADP C10H12N5O10P2 + H+ + 1-Phosphatidyl-1D-myo-inositol 4-phosphate (Homo sapiens) | cytosol | - | Pi4kb or Pi4k2a or Pi4ka | -
Phosphatidylinositol 4-phosphate 5-kinase | ATP C10H12N5O13P3 + 1-Phosphatidyl-1D-myo-inositol 4-phosphate (Homo sapiens) -> ADP C10H12N5O10P2 + H+ + Phosphatidylinositol 4,5-bisphosphate (Homo sapiens) | cytosol | - | Pikfyve or Pip4k2b or Pikfyve or Pip4k2c or Pip5k1a or Pip5k1c or Pip5k1b or Pip4k2b or Pip4k2a or Pikfyve | -
Alkyl acylglycerol phosphoethanolamine transferase | 1-alkyl 2-acylglycerol + CDPethanolamine C11H19N4O11P2 + H+ -> 1-alkyl 2-acylglycerol 3-phosphoethanolamine + CMP C9H12N3O8P + H2O | cytosol | - | - | -
Alkyl acyl glycerophosphoethanolamine desaturase | 1-alkyl 2-acylglycerol 3-phosphoethanolamine + H+ + NADPH + O2 -> 1-alkenyl 2-acylglycerol 3-phosphoethanolamine plasmalogen (homo sapiens) + 2 H2O + NADP+ | cytosol | - | - | -
Alkylglycerone phosphate synthase | Acyl-dihydroxyacetone phosphate + Hydroxy alkyl chain -> Rtotal c + 1-alkyldihydroxyacetone phosphate + H+ | peroxisome/glyoxysome | - | Agps | -
Choline O-acetyltransferase | Acetyl-CoA + Choline C5H14NO <-> Acetylcholine + CoA | nucleus | 2.3.1.6 | Chat or Chat or Chat or Chat | -
Diacylglycerol phosphate kinase (homo sapiens) | ATP C10H12N5O13P3 + Diacylglycerol (homo sapiens) <-> ADP C10H12N5O10P2 + H+ + Phosphatidic acid (homo sapiens) | nucleus | - | Dgkz or Dgki | -
Ethanolamine-phosphate cytidylyltransferase | 2-Aminoethylphosphonate + CTP C9H12N3O14P3 + H+ -> CMP-2-aminoethylphosphonate + Diphosphate | cytosol | 2.7.7.14 | Pcyt2 | -
Choline-phosphate cytidylyltransferase | CTP C9H12N3O14P3 + H+ + N-Trimethyl-2-aminoethylphosphonate -> CMP-N-trimethyl-2-aminoethylphosphonate + Diphosphate | cytosol | 2.7.7.15 | Pcyt1b or Pcyt1a | -
Glycerol 3 phosphate dehydrogenase  NAD | Dihydroxyacetone phosphate + H+ + NADH <-> Glycerol 3-phosphate + NAD+ | cytosol | 1.1.1.8, 1.1.1.94 | Gpd1 | -
Phosphatidyl-CMP: glycerophosphate phosphatidyltransferase | CDP diacylglycerol (homo sapiens) + Glycerol 3-phosphate -> CMP C9H12N3O8P + H+ + Phosphatidyl glycerol phosphate (homo sapiens) | cytosol | - | Pgs1 | -
Phosphatidylglycerol phosphate phosphatase (homo sapiens) | H2O + Phosphatidyl glycerol phosphate (homo sapiens) -> Phosphatidylglycerol (homo sapiens) + Phosphate | cytosol | - | - | -
Cardiolipin synthase (homo sapiens) | CDP diacylglycerol (homo sapiens) + Phosphatidylglycerol (homo sapiens) -> Cardiolipin (homo sapiens) + CMP C9H12N3O8P + H+ | cytosol | - | Crls1 | -
Glycerol kinase | ATP C10H12N5O13P3 + Glycerol -> ADP C10H12N5O10P2 + Glycerol 3-phosphate + H+ | cytosol | 2.7.1.30 | Gk or Gk2 or Gk or 2713 | -
Glycerol kinase | ATP C10H12N5O13P3 + Glycerol -> ADP C10H12N5O10P2 + Glycerol 3-phosphate + H+ | mitochondria | 2.7.1.30 | Gk or Gk2 or Gk or 2713 | -
Glycerophosphodiester phosphodiesterase (Glycerophosphocholine) | Sn-Glycero-3-phosphocholine + H2O -> Choline C5H14NO + Glycerol 3-phosphate + H+ | cytosol | 3.1.4.46, 3.1.4.2 | - | -
Choline O-acetyltransferase | Acetyl-CoA + Choline C5H14NO <-> Acetylcholine + CoA | cytosol | 2.3.1.6 | Chat or Chat or Chat or Chat | -
Choline kinase | ATP C10H12N5O13P3 + Choline C5H14NO -> ADP C10H12N5O10P2 + Choline phosphate C5H13NO4P + H+ | cytosol | 2.7.1.32 | Chkb or Chka or Chkb or Chka | -
Choline phosphate phosphatase | Choline phosphate C5H13NO4P + H2O -> Choline C5H14NO + Phosphate | cytosol | 3.1.3.75 | Phospho1 | -
Phosphatidylserine synthase homo sapiens | Phosphatidylcholine (homo sapiens) + L-Serine <-> Choline C5H14NO + Phosphatidylserine (homo sapiens) | cytosol | - | Ptdss1 | -
Phosphatidylserine synthase homo sapiens | Phosphatidylethanolamine (homo sapiens) + L-Serine <-> Ethanolamine + Phosphatidylserine (homo sapiens) | cytosol | - | Ptdss2 | -
Ethanolamine kinase | ATP C10H12N5O13P3 + Ethanolamine -> ADP C10H12N5O10P2 + Ethanolamine phosphate C2H7NO4P + H+ | cytosol | 2.7.1.82 | Chka or Etnk1 or Chka or Etnk2 | -
Ethanolamine phosphate phosphatase | Ethanolamine phosphate C2H7NO4P + H2O -> Ethanolamine + Phosphate | cytosol | 3.1.3.75 | Phospho1 | -
Phosphoethanolamine cytidyltransferase | CTP C9H12N3O14P3 + Ethanolamine phosphate C2H7NO4P + H+ -> CDPethanolamine C11H19N4O11P2 + Diphosphate | cytosol | 2.7.7.14 | Pcyt2 | -
Ethanolamine phosphotransferase | CDPethanolamine C11H19N4O11P2 + Diacylglycerol (homo sapiens) -> CMP C9H12N3O8P + H+ + Phosphatidylethanolamine (homo sapiens) | cytosol | 2.7.8.1 | Cept1 | -
Choline phosphate cytididyltransferase | Choline phosphate C5H13NO4P + CTP C9H12N3O14P3 + H+ -> CDPcholine C14H25N4O11P2 + Diphosphate | cytosol | 2.7.7.15 | Pcyt1a or Pcyt1b | -
Choline phosphotransferase | CDPcholine C14H25N4O11P2 + Diacylglycerol (homo sapiens) -> CMP C9H12N3O8P + H+ + Phosphatidylcholine (homo sapiens) | cytosol | - | Cept1 or Chpt1 | -
Choline phosphatase | H2O + Phosphatidylcholine (homo sapiens) -> Choline C5H14NO + H+ + Phosphatidic acid (homo sapiens) | cytosol | - | Pld2 | -
Phosphatidate cytidylyltransferase | CTP C9H12N3O14P3 + H+ + Phosphatidic acid (homo sapiens) -> CDP diacylglycerol (homo sapiens) + Diphosphate | cytosol | - | Cds1 | -
Alkaline phosphatase | Dihydroxyacetone phosphate + H2O -> Dihydroxyacetone + Phosphate | cytosol | 3.1.3.2, 3.1.3.1 | Alpi or Alppl2 or Alpl or Alppl2 | -
Platelet-activating factor acetylhydrolase | H2O + 1-alkyl 2-acteylglycerol 3-phosphocholine (homo sapiens) -> Acetate + 1-alkyl 2-lysoglycerol 3-phosphocholine + H+ | extracellular space | - | Pla2g7 | -
Choline phosphatase | H2O + Phosphatidylcholine (homo sapiens) -> Choline C5H14NO + H+ + Phosphatidic acid (homo sapiens) | golgi apparatus | - | Pld1 | -
Phosphatidylethanolamine N-methyltransferase | 3 S-Adenosyl-L-methionine + Phosphatidylethanolamine (homo sapiens) -> 3 S-Adenosyl-L-homocysteine + 3 H+ + Phosphatidylcholine (homo sapiens) | endoplasmic reticulum | - | Pemt or Pemt or Pemt | -
Choline phosphatase | H2O + Phosphatidylcholine (homo sapiens) -> Choline C5H14NO + H+ + Phosphatidic acid (homo sapiens) | endoplasmic reticulum | - | Pld1 | -
Phosphatidylserine decarboxylase | H+ + Phosphatidylserine (homo sapiens) -> CO2 + Phosphatidylethanolamine (homo sapiens) | mitochondria | - | - | -
Phosphatidylethanolamine N-methyltransferase | 3 S-Adenosyl-L-methionine + Phosphatidylethanolamine (homo sapiens) -> 3 S-Adenosyl-L-homocysteine + 3 H+ + Phosphatidylcholine (homo sapiens) | mitochondria | - | Pemt or Pemt or Pemt | -
Choline phosphatase | H2O + Phosphatidylcholine (homo sapiens) -> Choline C5H14NO + H+ + Phosphatidic acid (homo sapiens) | mitochondria | - | Pld1 | -
Phosphatidate cytidylyltransferase | CTP C9H12N3O14P3 + H+ + Phosphatidic acid (homo sapiens) -> CDP diacylglycerol (homo sapiens) + Diphosphate | mitochondria | - | Cds2 | -

Genes: Ache, Agps, Cds2, Cept1, Chpt1, Chat, Phospho1, Pcyt1a, Pcyt1b, Chkb, Chka, Crls1, Dgkz, Dgki, Pcyt2, Etnk1, Etnk2, Cdipt, Cds1, Gpd1, Gk, Gk2, 2713, Alpi, Alppl2, Alpl, Pafah2, Pafah1b2, Pafah1b3, Pafah1b1, Pla2g7, Pld2, Pld1, Pemt, Pgs1, Pikfyve, Pip4k2b, Pip4k2c, Pip5k1a, Pip5k1c, Pip5k1b, Pip4k2a, Pi4kb, Pi4k2a, Pi4ka, Ptdss1, Ptdss2